succinyl-coenzyme A
Mus musculus, Comparative Toxicogenomics Database, MeSH C012046

Interactions in context:
- ACOT4 protein affects the hydrolysis of succinyl-coenzyme A (PMID 16141203)

Effects on cell and tissue processes:
- [Dietary Fats affects coenzyme A metabolic process] which results in decreased abundance of succinyl-coenzyme A, in Quadriceps Muscle (PMID 35679966)
